Pathway: NAD(+) biosynthesis
Organism: Dehalococcoides mccartyi (strain CBDB1)

Class: Cofactor biosynthesis

Sub-pathway: deamido-NAD(+) from nicotinate D-ribonucleotide
Step 1 of 1: Probable nicotinate-nucleotide adenylyltransferase, gene nadD (cbdbA3), UniProt Q3ZW88, EC 2.7.7.18
  nicotinate beta-D-ribonucleotide + ATP + H(+) = deamido-NAD(+) + diphosphate [RHEA:22860]
  Function: Catalyzes the reversible adenylation of nicotinate mononucleotide (NaMN) to nicotinic acid adenine dinucleotide (NaAD).
  Evidence for the pathway: by sequence model

Sub-pathway: quinolinate from iminoaspartate
Step 1 of 1: Quinolinate synthase, gene nadA (cbdbA1681), UniProt Q3ZW59, EC 2.5.1.72
  iminosuccinate + dihydroxyacetone phosphate => quinolinate + phosphate + 2 H2O + H(+) [RHEA:25888]
  Cofactors: [4Fe-4S] cluster
  Location: Cytoplasm
  Evidence for the pathway: by sequence model
